Sprouting of brain central arteries enabled by vps28 Drer
Organism: Danio rerio
Type: Gene Ontology causal activity model
Gene products: vps28

Activities:
1. activity of vps28 [PMID 35330682]
   is causally upstream of or within regulation of blood-brain barrier permeability [PMID 35330682]